leucyl-leucine-methyl ester
Homo sapiens, Comparative Toxicogenomics Database, MeSH C045139

Leucyl-leucine-methyl ester results in increased expression of mRNA:
- CTSA, CTSB, CTSD, GBA1, LAMP1, LAMP2, MCOLN1 (PMID 33642520)

Leucyl-leucine-methyl ester affects the localization of protein:
- MITF, TFE3, TFEB (PMID 33642520)

Leucyl-leucine-methyl ester results in decreased activity of protein:
- CTSB (PMID 28275691)

Interactions in context:
- TFEB protein promotes the reaction [leucyl-leucine-methyl ester results in increased expression of CTSD mRNA] (PMID 33642520)

Effects on cell and tissue processes:
- [sodium arsenite affects amino acid metabolic process] which results in increased abundance of leucyl-leucine-methyl ester, in Hep G2 Cells (PMID 38734222)
- leucyl-leucine-methyl ester results in decreased cellular metabolic process, in HeLa Cells (PMID 33642520)
- leucyl-leucine-methyl ester results in increased positive regulation of lysosomal membrane permeability, in Hep G2 Cells (PMID 28275691)
- leucyl-leucine-methyl ester results in decreased positive regulation of lysosomal protein catabolic process, in Hep G2 Cells (PMID 28275691)
